Regulated entity: TANC2
Type: protein
Organism: Homo sapiens
Identifier: Q9HCD6
Protein name: Protein TANC2

Curated causal relations that act on it:
1. DLG4 (MAGUK scaffold protein DLG4) up-regulates the activity of TANC2 by binding.
  Evidence (PMID 21068316; Rattus norvegicus, brain): In the present study, we provide evidence that TANC1 and its close relative TANC2 regulate dendritic spines and excitatory synapses. our results indicate that TANC-dependent spine/synapse maintenance requires TANC binding to PSD-95, which promotes synaptic localization of TANC proteins. Thus, it is likely that interaction with PSD-95 concentrates TANC proteins at synapses, where they play a role in mediating PSD-95-dependent maintenance of spines and synapses.